beta-thujaplicin
Mus musculus, Comparative Toxicogenomics Database, MeSH C009479

Beta-thujaplicin results in decreased phosphorylation of protein:
- Mtor, Rps6kb1 (PMID 25044443)

Beta-thujaplicin results in increased expression of protein:
- Becn1 (PMID 25044443)

Beta-thujaplicin results in decreased expression of protein:
- Sqstm1 (PMID 25044443)

Effects on cell and tissue processes:
- beta-thujaplicin results in decreased activation of protein kinase B activity, in Mammary Glands, Animal, Cell Line, Tumor (PMID 25044443)
- beta-thujaplicin results in decreased activation of protein kinase B activity, in Colon, Cell Line, Tumor (PMID 25044443)
- beta-thujaplicin results in increased cell differentiation, in Embryonic Structures, Cell Line, Tumor (PMID 9202179)
- 3-methyladenine inhibits the reaction [beta-thujaplicin results in increased positive regulation of autophagic cell death], in Mammary Glands, Animal, Cell Line, Tumor (PMID 25044443)
- 3-methyladenine inhibits the reaction [beta-thujaplicin results in increased positive regulation of autophagic cell death], in Colon, Cell Line, Tumor (PMID 25044443)
- beta-thujaplicin results in increased positive regulation of autophagic cell death, in Mammary Glands, Animal, Cell Line, Tumor (PMID 25044443)
- beta-thujaplicin results in increased positive regulation of autophagic cell death, in Colon, Cell Line, Tumor (PMID 25044443)
- 3-methyladenine inhibits the reaction [beta-thujaplicin results in increased positive regulation of autophagosome assembly], in Mammary Glands, Animal, Cell Line, Tumor (PMID 25044443)
- 3-methyladenine inhibits the reaction [beta-thujaplicin results in increased positive regulation of autophagosome assembly], in Colon, Cell Line, Tumor (PMID 25044443)
- beta-thujaplicin results in increased positive regulation of autophagosome assembly, in Mammary Glands, Animal, Cell Line, Tumor (PMID 25044443)
- beta-thujaplicin results in increased positive regulation of autophagosome assembly, in Colon, Cell Line, Tumor (PMID 25044443)
